AG 127
Mus musculus, Comparative Toxicogenomics Database, MeSH C069028

AG 127 affects the expression of mRNA:
- Foxp3, Il1b, Il21, Il22, Il27, Jak1, Nos2, Stat3, Tnf (PMID 31811869)

AG 127 affects the expression of protein:
- Foxp3, Il1b, Il21, Il22, Jak1, Nos2, Stat3, Tnf (PMID 31811869)

Interactions in context:
- AG 127 inhibits the reaction [Lipopolysaccharides results in increased phosphorylation of MAPK1 protein] (PMID 16373689)
- AG 127 inhibits the reaction [Lipopolysaccharides results in increased phosphorylation of MAPK3 protein] (PMID 16373689)
